# uracil,FMNH2:oxygen oxidoreductase (uracil hydroxylating, ring-opening)
KEGG reaction R09936

Equation
Uracil + Reduced FMN + Oxygen <=> (Z)-3-Ureidoacrylate peracid + FMN

Compounds
Oxygen (C00007, O2)
FMN (C00061, C17H21N4O9P)
Uracil (C00106, C4H4N2O2)
Reduced FMN (C01847, C17H23N4O9P)
(Z)-3-Ureidoacrylate peracid (C20231, C4H6N2O4)

Substrate-product pairs
FMN / Reduced FMN (RC00126)
Uracil / (Z)-3-Ureidoacrylate peracid (RC02732)

Pathways
Pyrimidine metabolism (map00240)
Metabolic pathways (map01100)

Modules
Pyrimidine degradation, uracil => 3-hydroxypropanoate (M00939)

Enzymes
pyrimidine oxygenase (EC 1.14.99.46)

Orthologs
pyrimidine oxygenase (rutA, K09018): E. coli rutA
flavin reductase (rutF, K09024): E. coli rutF

Cross-references
RHEA: 31590
